KCNQ1-KCNE1 I(Ks) channel complex
Organism: Homo sapiens
Complex Portal accession: CPX-3271
Also called: KvLQT1-MinK complex

A voltage-gated K+ channel that produces the delayed rectifier, slow K+ current (IKs) in cardiac myocytes. IKs is a major repolarization current in the heart that responds rapidly and robustly to sympathetic nervous system stimulation. Binding of beta subunit MinK (KCNE1) modifies the gating properties of the channel: it increases the single channel conductance, slows the rate of activation and removes (or greatly slows) inactivation of KCNQ1 alpha subunits.

Properties: KvLQT1 (or KCNQ1) is the alpha subunit and MinK (or KCNE1) the beta subunit of the channel. The two subunits coassemble to form heteromultimer channels, with unknown and probably varying stoichiometry. Based on other voltage-gated K+ channels it is assumed that four KCNQ1 alpha subunits coassemble to form the pore-forming unit, however specific structural evidence is lacking. Evidence suggests that more than one MinK subunit might interact with each KCNQ1 subunit. It is believed that KCNQ1 alpha subunits can also coassemble between them only, to form functional homomultimers, however the presence of MinK is required to reproduce the kinetic properties of the native IKs current. Also, MinK coassembly is necessary to mediate the characteristic IKs response to sympathetic stimulation.

Gene Ontology: cardiac muscle cell contraction (GO:0086003); membrane repolarization during cardiac muscle cell action potential (GO:0086013); potassium ion export across plasma membrane (GO:0097623); voltage-gated potassium channel activity involved in cardiac muscle cell action potential repolarization (GO:0086008); outward rectifier potassium channel activity (GO:0015271); voltage-gated potassium channel complex (GO:0008076); potassium ion binding (GO:0030955)

Components:
KCNE1 (Potassium voltage-gated channel subfamily E member 1, UniProt P15382)
KCNQ1 (Potassium voltage-gated channel subfamily KQT member 1, UniProt P51787)

Ligands: K+ (CHEBI:29103)
Disease: Familial short QT syndrome is a cardiologic entity that associates a short QT interval (QT and QTc 300 ms) on the surface electrocardiogram (ECG) with a high risk of syncope or sudden death due to malignant ventricular arrhythmia. This extremely rare syndrome affects mainly young adults or infants.; Atrial fibrillation (AF) is the most common sustained cardiac rhythm disturbance. The most dreaded complication is thromboembolic stroke.; Jervell and Lange-Nielsen syndrome (JLNS) is an autosomal recessive variant of familial long QT syndrome characterized by congenital profound bilateral sensorineural hearing loss, a long QT interval on electrocardiogram and ventricular tachyarrhythmias. This disease is very rare.
ChEMBL targets: CHEMBL2221347
Evidence: physical interaction evidence used in manual assertion (ECO:0000353); intact:EBI-7043702
References: PMID 31834838, PMID 20974964, PMID 25037568, PMID 12623297